Organism: Homo sapiens
Source: DIANA-TarBase

Experimentally supported targets (4):
HNRNPD P4HA1 SAMD12 VCP

microRNA: hsa-miR-3657
